Kinetic measurements of one enzymatic reaction
Arabidopsis thaliana: homomethionine N-monooxygenase (EC 1.14.14.42), CYP79F1 (Q949U1). Source: CYP79F1 and CYP79F2 have distinct functions in the biosynthesis of aliphatic glucosinolates in Arabidopsis (PMID 12609033).
  - forward direction; cofactor Heme; recombinant; pH 7.5, 25 °C; Km(Hexahomomethionine) 7.4e-05 ± 1.8e-05 M
Arabidopsis thaliana: homomethionine N-monooxygenase (EC 1.14.14.42), CYP79F2 (Q9FUY7). Source: CYP79F1 and CYP79F2 have distinct functions in the biosynthesis of aliphatic glucosinolates in Arabidopsis (PMID 12609033).
  - forward direction; cofactor Heme; recombinant; pH 7.5, 25 °C; Km(Hexahomomethionine) 2.6e-05 ± 7e-06 M

Reaction: 2 O2 + Hexahomomethionine <-> 3 H2O + CO2 + 9-Methylthiononanaldoxime (SABIO-RK)
MetaNetX Reaction: MNXR172680